MNXR137573: Peptidoglycan-subunit-synthesis

Reaction: di-trans,octa-cis-undecaprenyl diphosphate (MNXM1364683) + peptidoglycan-subunit--for-Mycobacterium-tuberculosis-TB2 (MNXM20376) = beta-D-GlcNAc-(1->4)-Mur2Ac(oyl-L-Ala-gamma-D-Glu-L-Lys-D-Ala-D-Ala)-di-trans,octa-cis-undecaprenyl diphosphate (MNXM1368194)
Not balanced or not checked.
Compounds:
- di-trans,octa-cis-undecaprenyl diphosphate (MNXM1364683; chebi:58405), C55H89O7P2, charge -3, SMILES CC(C)=CCC/C(C)=C/CC/C(C)=C/CC/C(C)=C\CC/C(C)=C\CC/C(C)=C\CC/C(C)=C\CC/C(C)=C\CC/C(C)=C\CC/C(C)=C\CC/C(C)=C\COP(=O)([O-])OP(=O)([O-])[O-]
- peptidoglycan-subunit--for-Mycobacterium-tuberculosis-TB2 (MNXM20376; seedM:cpd16972)
- beta-D-GlcNAc-(1->4)-Mur2Ac(oyl-L-Ala-gamma-D-Glu-L-Lys-D-Ala-D-Ala)-di-trans,octa-cis-undecaprenyl diphosphate (MNXM1368194; chebi:60033), C94H153N8O26P2, charge -3, SMILES CC(=O)N[C@H]1[C@H](O[C@H]2[C@H](O[C@H](C)C(=O)N[C@@H](C)C(=O)N[C@H](CCC(=O)N[C@@H](CCCC[NH3+])C(=O)N[C@H](C)C(=O)N[C@H](C)C(=O)[O-])C(=O)[O-])[C@@H](NC(C)=O)[C@@H](OP(=O)([O-])OP(=O)([O-])OC/C=C(/C)CC/C=C(/C)CC/C=C(/C)CC/C=C(/C)CC/C=C(/C)CC/C=C(/C)CC/C=C(/C)CC/C=C(/C)CC/C=C(\C)CC/C=C(\C)CCC=C(C)C)O[C@@H]2CO)O[C@H](CO)[C@@H](O)[C@@H]1O

The same reaction in each source database:
- ModelSEED rxn13532 (Peptidoglycan-subunit-synthesis; PPTGS_TB2): H+ + Undecaprenyl-diphospho-N-acetylmuramoyl-(N-acetylglucosamine)-L-alanyl-gamma-D-glutamyl-L-lysyl-D-alanyl-D-alanine = Bactoprenyl diphosphate + peptidoglycan-subunit--for-Mycobacterium-tuberculosis-TB2
